Organism: Yersinia pseudotuberculosis serotype I (strain IP32953)

Sub-pathway: D-ribose 5-phosphate from beta-D-ribopyranose
Step 1 of 2: D-ribose pyranase, gene rbsD (YPTB0007), UniProt Q66GH4, EC 5.4.99.62
  beta-D-ribopyranose = beta-D-ribofuranose [RHEA:25432]
  Location: Cytoplasm
  Function: Catalyzes the interconversion of beta-pyran and beta-furan forms of D-ribose.
  Evidence for the pathway: by sequence model

Pathway: D-ribose degradation (carbohydrate metabolism) in Yersinia pseudotuberculosis serotype I (strain IP32953).
